Automatic matches of the figure's words to Homo sapiens gene names (unchecked): TNF, KY, SPNS2, LEP, SPP1, SPP2, PHB2

Caption: S1P synthesis, degradation, export, and intracellular signaling [, –]. (a) Ceramide is broken down by ceramidases into sphingosine, which is phosphorylated by two sphingosine kinases (SphK1, SphK2), generating S1P within lysosomes and the endoplasmic reticulum (ER). SphK1 is mainly cytosolic and is translocated to the plasma membrane upon activation. SPHK2 is located within the mitochondria, nucleus, and ER. At the ER, S1P might be dephosphorylated by S1P phosphatase (SPP1,2) to sphingosine, which can be used for ceramide synthesis or irreversibly degraded by S1P lyases. S1P is also produced in the mitochondria and nucleus by SPHK2 with intracellular targets such as prohibitin 2 (PHB2) and histone deacetylases (HDACs) []. PHB2 stabilizes cytochrome c oxidases (COX), whereas HDACs remove acetyl groups from histones, altering gene transcription. S1P is transported out of the cell by specific ATP-binding cassette transporters like ABCA1, ABCC1, ABCG2, and Spinter Homolog 2 (SPNS2) protein []. Extracellular S1P can act in a paracrine or autocrine fashion binding to S1PRs and initiating downstream signaling. (b) S1P generated by SPHK1 in response to TNF binds to the TNF-receptor-associated factor 2 (TRAF2), an E3 ubiquitin ligase, enhancing its activity and leading to lysine-63-linked polyubiquitination of the receptor-interacting protein 1 (RIP1) and activating the nuclear factor “kappa-light-chain-enhancer” within the NF-κB pathway, favoring transcription of proinflammatory cytokines [, ]. TRAF2 may alternatively bind to TRAF-interacting protein (TRIP), blocking S1P binding to TRAF2 and suppressing downstream signaling. (c) In response to IL-1, SPHK1 and the cellular inhibitor of apoptosis 2 (cIAP2) form a complex with interferon-regulatory factor 1 (IRF1) leading to its polyubiquitination and activation. Consequently, IRF1 enhances the expression of the chemokine CXCL10 and CCL5, which are important for mononuclear cell recruitment to sites of inflammation [, ]
Paper: Targeting Sphingosine-1-Phosphate Signaling in Immune-Mediated Diseases: Beyond Multiple Sclerosis. Tamara Pérez-Jeldres, et al. Drugs. 2021;81(9):985-1002. PMC8116828, F1
Pathway figure: Targeting Sphingosine-1-Phosphate Signaling in Immune-Mediated Diseases: Beyond Multiple Sclerosis
